Operon: fumD
Organism: Escherichia coli K-12 MG1655
Source: RegulonDB 14.5
Location: 1754932-1755141, reverse strand
Promoter sequences: the transcription start is the capital letter

Genes in order:
1. fumD (b1675): fumarase D

Transcription units:
- fumD; repressed by Nac. Weak evidence.
